Organism: Saccharomyces cerevisiae S288C
Source: Saccharomyces Genome Database

Targets (87):
- SNR3 (snR3), ncRNA: chromatin immunoprecipitation-chip
- CLN3 (YAL040C), cyclin CLN3: chromatin immunoprecipitation-chip
- PEX22 (YAL055W), ubiquitin-protein transferase activating protein PEX22: microarray RNA expression level
- YBL029C-A, uncharacterized protein: chromatin immunoprecipitation-chip
- YBL029W, uncharacterized protein: chromatin immunoprecipitation-chip
- PET9 (YBL030C), ADP/ATP carrier protein PET9: chromatin immunoprecipitation-chip
- TIP1 (YBR067C), putative lipase: chromatin immunoprecipitation-chip
- CYC8 (YBR112C), transcription regulator CYC8: chromatin immunoprecipitation-chip
- RAD16 (YBR114W), DNA repair protein RAD16: chromatin immunoprecipitation-chip
- ICS2 (YBR157C), Ics2p: chromatin immunoprecipitation-chip
- AMN1 (YBR158W), Amn1p: chromatin immunoprecipitation-chip
- TOS1 (YBR162C), Tos1p: chromatin immunoprecipitation-chip
- YSY6 (YBR162W-A), Ysy6p: chromatin immunoprecipitation-chip
- EXO5 (YBR163W), Exo5p: chromatin immunoprecipitation-chip
- HCM1 (YCR065W), Hcm1p: chromatin immunoprecipitation-chip
- PTC6 (YCR079W), type 2C protein phosphatase PTC6: microarray RNA expression level
- SIT4 (YDL047W), type 2A-related serine/threonine-protein phosphatase SIT4: chromatin immunoprecipitation-chip
- STP4 (YDL048C), Stp4p: chromatin immunoprecipitation-chip
- GIC2 (YDR309C), Gic2p: chromatin immunoprecipitation-chip
- YHP1 (YDR451C), Yhp1p: chromatin immunoprecipitation-chip
- PPN1 (YDR452W), endopolyphosphatase: chromatin immunoprecipitation-chip
- AGE1 (YDR524C), GTPase-activating protein AGE1: chromatin immunoprecipitation-chip
- YDR524C-B, uncharacterized protein: chromatin immunoprecipitation-chip
- YDR524W-C, uncharacterized protein: chromatin immunoprecipitation-chip
- SNA2 (YDR525W-A), Sna2p: chromatin immunoprecipitation-chip
- RBA50 (YDR527W), Rba50p: chromatin immunoprecipitation-chip
- UTR4 (YEL038W), putative acireductone synthase UTR4: chromatin immunoprecipitation-chip
- CYC7 (YEL039C), cytochrome c isoform 2: chromatin immunoprecipitation-chip
- UTR2 (YEL040W), chitin transglycosylase UTR2: chromatin immunoprecipitation-chip
- ZRG8 (YER033C), Zrg8p: chromatin immunoprecipitation-chip
- YER034W, uncharacterized protein: chromatin immunoprecipitation-chip
- ACA1 (YER045C), Aca1p: chromatin immunoprecipitation-chip
- SPO73 (YER046W), Spo73p: chromatin immunoprecipitation-chip
- MF(ALPHA)2 (YGL089C), Mf(Alpha)2p: microarray RNA expression level
- TOS8 (YGL096W), Tos8p: chromatin immunoprecipitation-chip
- MGA1 (YGR249W), Mga1p: chromatin immunoprecipitation-chip
- RIE1 (YGR250C), Rie1p: chromatin immunoprecipitation-chip
- NOP19 (YGR251W), Nop19p: chromatin immunoprecipitation-chip
- SCW4 (YGR279C), putative family 17 glucosidase: chromatin immunoprecipitation-chip
- RIM4 (YHL024W), Rim4p: chromatin immunoprecipitation-chip
- ERG11 (YHR007C), sterol 14-demethylase: chromatin immunoprecipitation-chip
- YHR007C-A, uncharacterized protein: chromatin immunoprecipitation-chip
- STE12 (YHR084W), homeodomain family transcription factor STE12: chromatin immunoprecipitation-chip
- TIR3 (YIL011W), Tir3p: chromatin immunoprecipitation-chip
- PDR11 (YIL013C), ATP-binding cassette multidrug transporter PDR11: chromatin immunoprecipitation-chip
- VHR1 (YIL056W), Vhr1p: chromatin immunoprecipitation-chip
- RHO3 (YIL118W), Rho family GTPase RHO3: chromatin immunoprecipitation-chip
- RPI1 (YIL119C), Rpi1p: chromatin immunoprecipitation-chip
- SET4 (YJL105W), Set4p: chromatin immunoprecipitation-chip
- RSF2 (YJR127C), Rsf2p: chromatin immunoprecipitation-chip
- MSN4 (YKL062W), stress-responsive transcriptional activator MSN4: chromatin immunoprecipitation-chip
- YKL063C, uncharacterized protein: chromatin immunoprecipitation-chip
- HAP4 (YKL109W), transcription factor HAP4: chromatin immunoprecipitation-chip
- KTI12 (YKL110C), Kti12p: chromatin immunoprecipitation-chip
- YKL177W: microarray RNA expression level
- STE3 (YKL178C), Ste3p: microarray RNA expression level
- FLO10 (YKR102W), Flo10p: chromatin immunoprecipitation-chip
- VAN1 (YML115C), Van1p: chromatin immunoprecipitation-chip
- HXT2 (YMR011W), hexose transporter HXT2: chromatin immunoprecipitation-chip
- ERG5 (YMR015C), C-22 sterol desaturase: chromatin immunoprecipitation-chip
- SOK2 (YMR016C), Sok2p: chromatin immunoprecipitation-chip
- SPO20 (YMR017W), Spo20p: chromatin immunoprecipitation-chip
- PEX9 (YMR018W), Pex9p: chromatin immunoprecipitation-chip
- GID8 (YMR135C), glucose-induced degradation complex subunit GID8: chromatin immunoprecipitation-chip
- GAT2 (YMR136W), Gat2p: chromatin immunoprecipitation-chip
- CMC4 (YMR194C-B), Cmc4p: chromatin immunoprecipitation-chip
- ICY1 (YMR195W), Icy1p: chromatin immunoprecipitation-chip
- SCW10 (YMR305C), putative family 17 glucosidase: chromatin immunoprecipitation-chip
- FKS3 (YMR306W), putative 1,3-beta-D-glucan synthase: chromatin immunoprecipitation-chip
- RPS3 (YNL178W), 40S ribosomal protein uS3 RPS3: chromatin immunoprecipitation-chip
- RHO5 (YNL180C), Rho family GTPase RHO5: chromatin immunoprecipitation-chip
- CIN5 (YOR028C), Cin5p: chromatin immunoprecipitation-chip
- DFG16 (YOR030W), Dfg16p: chromatin immunoprecipitation-chip
- RGS2 (YOR107W), GTPase-activating protein RGS2: chromatin immunoprecipitation-chip
- GAC1 (YOR178C), protein phosphatase regulator GAC1: chromatin immunoprecipitation-chip
- SYC1 (YOR179C), cleavage polyadenylation factor subunit SYC1: chromatin immunoprecipitation-chip
- RIM20 (YOR275C), Rim20p: chromatin immunoprecipitation-chip
- CAF20 (YOR276W), Caf20p: chromatin immunoprecipitation-chip
- MSC6 (YOR354C), Msc6p: chromatin immunoprecipitation-chip
- GDS1 (YOR355W), Gds1p: chromatin immunoprecipitation-chip
- SWI1 (YPL016W), Swi1p: chromatin immunoprecipitation-chip
- IRC15 (YPL017C), Irc15p: chromatin immunoprecipitation-chip
- CUP9 (YPL177C), Cup9p: chromatin immunoprecipitation-chip
- MF(ALPHA)1 (YPL187W), Mf(Alpha)1p: microarray RNA expression level
- USV1 (YPL230W), Usv1p: chromatin immunoprecipitation-chip
- DIP5 (YPL265W), dicarboxylic amino acid permease: chromatin immunoprecipitation-chip
- CMR3 (YPR013C), Cmr3p: chromatin immunoprecipitation-chip

Regulator: PHD1
Regulator gene: YKL043W, Phd1p
